Automatic matches of the figure's words to Homo sapiens gene names (unchecked): SI, STAT3, NFKB2, TNF, NFKB1, JUN, FOS, IL6ST, IL10, IL1B, IL6R, CEBPB

Caption: Cytokine Pathway Markers Networks for suicide attempters, suicide ideators, and healthy controlsNote. Between-network partial correlation comparisons diagrams for CPMs networks are provided below. Edges with significant differences (prior to multiple corrections) in between-network comparisons are provided. Blue lines indicate greater partial correlations and red lines indicate lower partial correlations in the first comparator group (e.g. SI in a) as compared to the second comparator group (e.g. SA in a). (For interpretation of the references to colour in this figure legend, the reader is referred to the Web version of this article.)
Paper: Signaling networks in inflammatory pathways and risk for suicidal behavior. Manivel Rengasamy, et al. Brain Behav Immun Health. 2020 Aug;7:100122. PMC8009526, F1
Pathway figure: Signaling networks in inflammatory pathways and risk for suicidal behavior
